# Targets of TUP1

Organism: Saccharomyces cerevisiae S288C
Source: Saccharomyces Genome Database

Activated targets (1):
- FLO11 (YIR019C), Flo11p: Northern assay, single-species surface biofilm formation

Repressed targets (8):
- FLO1 (YAR050W), flocculin FLO1: chromatin immunoprecipitation-qPCR
- ENA1 (YDR040C), Na(+)/Li(+)-exporting P-type ATPase ENA1
- CYC7 (YEL039C), cytochrome c isoform 2
- ICL1 (YER065C), isocitrate lyase 1: quantitative polymerase chain reaction
- SIP4 (YJL089W), Sip4p: quantitative polymerase chain reaction
- PCK1 (YKR097W), phosphoenolpyruvate carboxykinase PCK1: quantitative polymerase chain reaction
- IDP2 (YLR174W), isocitrate dehydrogenase (NADP(+)) IDP2: quantitative polymerase chain reaction
- FBP1 (YLR377C), fructose 1,6-bisphosphate 1-phosphatase: quantitative polymerase chain reaction

Regulator gene: YCR084C, chromatin-silencing transcriptional regulator TUP1
